Reaction: UDP (MNXM1102128) + Ketoprofen glucuronide (MNXM738579) = UDP-alpha-D-glucuronate (MNXM1104890) + ketoprofen (MNXM156993)
Mass and charge balanced.
Compounds:
- UDP (MNXM1102128; chebi:58223), C9H11N2O12P2, charge -3, SMILES O=C1C=CN([C@@H]2O[C@H](COP(=O)([O-])OP(=O)([O-])[O-])[C@@H](O)[C@H]2O)C(=O)N1
- Ketoprofen glucuronide (MNXM738579; chebi:165194), C22H22O9, charge 0, SMILES CC(C(=O)O[C@@H]1O[C@H](C(=O)O)[C@@H](O)[C@H](O)[C@H]1O)C1=CC(C(=O)C2=CC=CC=C2)=CC=C1
- UDP-alpha-D-glucuronate (MNXM1104890; chebi:58052), C15H19N2O18P2, charge -3, SMILES O=C1C=CN([C@@H]2O[C@H](COP(=O)([O-])OP(=O)([O-])O[C@H]3O[C@H](C(=O)[O-])[C@@H](O)[C@H](O)[C@H]3O)[C@@H](O)[C@H]2O)C(=O)N1
- ketoprofen (MNXM156993; chebi:6128), C16H14O3, charge 0, SMILES CC(C(=O)O)C1=CC=CC(C(=O)C2=CC=CC=C2)=C1

The same reaction in each source database:
- SABIO-RK: UDPglucuronate + Ketoprofen = UDP + Ketoprofen glucuronide

Names: glucuronosyltransferase
EC numbers: 2.4.1.17 (glucuronosyltransferase)
Source identifiers: SABIO-RK 9865
MetaNetX MNXR134070
